Transcription factor: GATA3 (GATA binding protein 3)
Species: Homo sapiens
Database: CollecTRI
Content: signed transcription factor to target gene interactions collected from curated and text-mined resources

Activated targets (36):
- TH (tyrosine hydroxylase): ExTRI, GEREDB; PMID 16893419, 19729201
- IFNG (interferon gamma): CytReg, DoRothEA-A, ExTRI, HTRI, TRRUST; PMID 11970994, 15251440, 16520391, 17717199, 19648923, 20193034, 20399120, 20636338, 21507199, 21632975, 23232398, 8228802
- GFI1B (growth factor independent 1B transcriptional repressor): GEREDB; PMID 17272506
- ICOS (inducible T cell costimulator): ExTRI, GEREDB; PMID 17986443
- KLK1 (kallikrein 1): ExTRI, GEREDB, NTNU curated, TRRUST; PMID 19232384
- CDX2 (caudal type homeobox 2): GEREDB, TRRUST; PMID 19700764
- IL5 (interleukin 5): CytReg, DoRothEA-A, ExTRI, NTNU curated, TRRUST; PMID 10212281, 11093124, 11544451, 11579103, 11714753, 11790301, 12947222, 15549733, 15826950, 16009272, 16373364, 16498264 and 22 more
- RAG2 (recombination activating 2): TFactS
- BCL2L1 (BCL2 like 1): GEREDB; PMID 20499358
- PAEP (progestagen associated endometrial protein): GEREDB, TRRUST; PMID 19483726
- RAG1 (recombination activating 1): ExTRI, TFactS; PMID 12027437
- GLS2 (glutaminase 2): SIGNOR; PMID 31577957
- GATA1 (GATA binding protein 1): GEREDB, TFactS; PMID 7829479
- IL24 (interleukin 24): CytReg; PMID 21536806
- TEK (TEK receptor tyrosine kinase): DoRothEA-A, ExTRI, HTRI, TRRUST; PMID 19674970
- CD8A (CD8 subunit alpha): DoRothEA-A, HTRI, SIGNOR, TRRUST; PMID 11937547, 8413295
- CDH1 (cadherin 1): GEREDB, TRRUST; PMID 20189993
- ZBTB7B (zinc finger and BTB domain containing 7B): GEREDB; PMID 18776904, 19729201
- AURKA (aurora kinase A): ExTRI, NTNU curated; PMID 21761347
- IL4 (interleukin 4): CytReg, ExTRI, SIGNOR, TRRUST; PMID 10894164, 11093124, 11336690, 11893731, 12876556, 15832295, 15941711, 16266280, 16498264, 17277157, 17658278, 18167455 and 15 more
- CHST4 (carbohydrate sulfotransferase 4): ExTRI, TRRUST; PMID 22446378
- DTX1 (deltex E3 ubiquitin ligase 1): ExTRI, GEREDB; PMID 18941217, 19564409
- CD4 (CD4 molecule): ExTRI, GEREDB, NTNU curated; PMID 18776904, 19542428, 19602726, 19801513, 20065998, 20696860, 20706986, 20809492, 21341258, 23310955, 24167278, 24813204
- ZEB1 (zinc finger E-box binding homeobox 1): ExTRI, NTNU curated, TRRUST; PMID 20731704
- FOXA1 (forkhead box A1): ExTRI, NTNU curated; PMID 24802759
- MUC1 (mucin 1, cell surface associated): ExTRI, GEREDB, TRRUST; PMID 17078870
- CCND1 (cyclin D1): ExTRI, NTNU curated; PMID 20154722, 23851505
- IL10 (interleukin 10): CytReg, GEREDB, TRRUST; PMID 19828627, 21507199, 28100679
- TAL1 (TAL bHLH transcription factor 1, erythroid differentiation factor): ExTRI, TFactS; PMID 22848398
- CD40LG (CD40 ligand): DoRothEA-A, HTRI, TRRUST; PMID 18719603
- GNRHR (gonadotropin releasing hormone receptor): TFactS
- ERG (ETS transcription factor ERG): ExTRI, NTNU curated, SIGNOR, TRRUST; PMID 21536859
- ERVW-1 (endogenous retrovirus group W member 1, envelope): TRRUST; PMID 15888734
- BHLHE41 (basic helix-loop-helix family member e41): GEREDB; PMID 19881507
- TGFBR3 (transforming growth factor beta receptor 3): ExTRI, NTNU curated, TRRUST; PMID 24124001
- GATA3 (GATA binding protein 3): ExTRI, GOA, HTRI, TRRUST; PMID 12594267, 17616709, 17658279, 19559773, 20484083, 21383068, 23684985, 24578067, 7720565

Repressed targets (18):
- CCR5 (C-C motif chemokine receptor 5): GEREDB; PMID 16091457
- CD5 (CD5 molecule): ExTRI, GEREDB; PMID 17357106, 19729201
- CDH3 (cadherin 3): TRRUST; PMID 22120723
- CDKN2C (cyclin dependent kinase inhibitor 2C): ExTRI, GEREDB; PMID 19411068, 24167278
- EPO (erythropoietin): DoRothEA-A, HTRI, NTNU curated, TRRUST; PMID 8677751
- FOXC1 (forkhead box C1): ExTRI, IntAct, TRRUST; PMID 22120723, 25303530
- FOXC2 (forkhead box C2): SIGNOR, TRRUST; PMID 22120723
- FUT7 (fucosyltransferase 7): ExTRI, NTNU curated, TRRUST; PMID 17075044
- GATA2 (GATA binding protein 2): GEREDB; PMID 19106099, 7829479
- HSD17B1 (hydroxysteroid 17-beta dehydrogenase 1): TFactS, TRRUST; PMID 9231796
- IL12RB2 (interleukin 12 receptor subunit beta 2): TRRUST; PMID 21632975
- IL13 (interleukin 13): CytReg, DoRothEA-A, ExTRI; PMID 11591766, 11893731, 12947222, 15494506, 15826950, 16009272, 17277157, 18028994, 18056374, 20368097, 20636338, 21536806 and 9 more
- IL3 (interleukin 3): CytReg; PMID 17717199
- LOX (lysyl oxidase): ExTRI, TRRUST; PMID 21892208
- PPARG (peroxisome proliferator activated receptor gamma): DoRothEA-A, ExTRI, HTRI, SIGNOR, TFactS; PMID 15632071, 15896659, 18522800
- RUNX3 (RUNX family transcription factor 3): NTNU curated; PMID 23310955
- STAT4 (signal transducer and activator of transcription 4): GEREDB, TRRUST; PMID 15251440, 18691059, 19124743, 21632975
- VCAM1 (vascular cell adhesion molecule 1): ExTRI, GEREDB; PMID 11397697, 19674970

Targets with no sign in the literature, counted as activated by default (140):
- ABCB1 (ATP binding cassette subfamily B member 1): ExTRI; PMID 20053773
- ABCC2 (ATP binding cassette subfamily C member 2): DoRothEA-A, HTRI; PMID 19559773
- ABCC3 (ATP binding cassette subfamily C member 3): ExTRI; PMID 23874392
- ACTR6 (actin related protein 6): IntAct; PMID 26028330
- ALDH1A2 (aldehyde dehydrogenase 1 family member A2): ExTRI, TRRUST; PMID 9819382
- APBA1 (amyloid beta precursor protein binding family A member 1): DoRothEA-A, HTRI; PMID 19559773
- ARNT2 (aryl hydrocarbon receptor nuclear translocator 2): DoRothEA-A, HTRI; PMID 19559773
- ATOX1 (antioxidant 1 copper chaperone): HTRI; PMID 19559773
- ATP2B1 (ATPase plasma membrane Ca2+ transporting 1): DoRothEA-A, HTRI; PMID 19559773
- ATXN10 (ataxin 10): DoRothEA-A, HTRI; PMID 19559773
- AURKAIP1 (aurora kinase A interacting protein 1): IntAct; PMID 26028330
- BCAS3 (BCAS3 microtubule associated cell migration factor): IntAct; PMID 26028330
- BIRC5 (baculoviral IAP repeat containing 5): ExTRI, NTNU curated; PMID 24070653
- BLCAP (BLCAP apoptosis inducing factor): DoRothEA-A, HTRI; PMID 19559773
- BMP2 (bone morphogenetic protein 2): ExTRI; PMID 19924793
- BPIFB1 (BPI fold containing family B member 1): DoRothEA-A, HTRI; PMID 19559773
- CALR (calreticulin): ExTRI; PMID 17910949
- CCL27 (C-C motif chemokine ligand 27): ExTRI; PMID 23733962
- CD28 (CD28 molecule): ExTRI; PMID 17277157
- CD38 (CD38 molecule): ExTRI; PMID 11301190
- CD3E (CD3 epsilon subunit of T-cell receptor complex): ExTRI; PMID 8836737
- CD80 (CD80 molecule): ExTRI; PMID 17313444
- CD8B (CD8 subunit beta): DoRothEA-A, HTRI, TRRUST; PMID 11937547
- CDH2 (cadherin 2): IntAct; PMID 26028330
- CDKN2A (cyclin dependent kinase inhibitor 2A): HTRI; PMID 19340300
- CFC1 (cryptic, EGF-CFC family member 1): ExTRI; PMID 9819382
- CHD4 (chromodomain helicase DNA binding protein 4): ExTRI; PMID 23471993
- CHST2 (carbohydrate sulfotransferase 2): ExTRI, NTNU curated; PMID 18849568
- CLIC3 (CLIC family member 3): HTRI; PMID 19559773
- CRYAB (crystallin alpha B): ExTRI; PMID 19238749
- CTLA4 (cytotoxic T-lymphocyte associated protein 4): ExTRI; PMID 22951729
- CTNNA2 (catenin alpha 2): HTRI; PMID 19559773
- CXCL1 (C-X-C motif chemokine ligand 1): CytReg, TRRUST; PMID 22120723
- CYBB (cytochrome b-245 beta chain): ExTRI; PMID 9801155
- DBH (dopamine beta-hydroxylase): ExTRI, TFactS; PMID 16943277, 18338249
- DNAJC17 (DnaJ heat shock protein family (Hsp40) member C17): HTRI; PMID 19559773
- DUSP16 (dual specificity phosphatase 16): ExTRI; PMID 21613215
- EDN1 (endothelin 1): DoRothEA-A, HTRI; PMID 19559773
- EGFR (epidermal growth factor receptor): DoRothEA-A, HTRI; PMID 19559773
- EPHA7 (EPH receptor A7): DoRothEA-A, HTRI; PMID 19559773
- EPOR (erythropoietin receptor): TRRUST; PMID 23577103
- ERBB2 (erb-b2 receptor tyrosine kinase 2): ExTRI; PMID 21761336
- ESR1 (estrogen receptor 1): ExTRI, TRRUST; PMID 17616709, 20068169, 20130088
- FAM169BP (family with sequence similarity 169 member B, pseudogene): HTRI; PMID 19559773
- FBXO11 (F-box protein 11): DoRothEA-A, HTRI; PMID 19559773
- FGF10 (fibroblast growth factor 10): ExTRI; PMID 23220102
- FGF4 (fibroblast growth factor 4): ExTRI; PMID 20726774
- FGFR1 (fibroblast growth factor receptor 1): ExTRI; PMID 17910949
- FNDC3B (fibronectin type III domain containing 3B): DoRothEA-A, HTRI; PMID 19559773
- FOXP3 (forkhead box P3): ExTRI, IntAct; PMID 18162042, 21131965, 21965331
- G6PC2 (glucose-6-phosphatase catalytic subunit 2): ExTRI; PMID 20053773
- GALNT10 (polypeptide N-acetylgalactosaminyltransferase 10): DoRothEA-A, HTRI; PMID 19559773
- GCM2 (GCM transcription factor 2): ExTRI; PMID 20484821
- GCNT4 (glucosaminyl (N-acetyl) transferase 4): DoRothEA-A, HTRI; PMID 19559773
- GPR162 (G protein-coupled receptor 162): HTRI; PMID 19735555
- GREB1 (growth regulating estrogen receptor binding 1): IntAct; PMID 25303530
- GRM7 (glutamate metabotropic receptor 7): DoRothEA-A, HTRI; PMID 19559773
- HAT1 (histone acetyltransferase 1): HTRI; PMID 19559773
- HSPB1 (heat shock protein family B (small) member 1): ExTRI; PMID 18368538
- HSPD1 (heat shock protein family D (Hsp60) member 1): HTRI; PMID 19559773
- IL12RB1 (interleukin 12 receptor subunit beta 1): ExTRI; PMID 11970994
- IL18R1 (interleukin 18 receptor 1): ExTRI; PMID 18714006
- IL33R (interleukin 33 receptor): ExTRI; PMID 15733533
- IL7R (interleukin 7 receptor): ExTRI; PMID 12027437
- INS (insulin): ExTRI; PMID 20068169
- ITPK1 (inositol-tetrakisphosphate 1-kinase): DoRothEA-A, HTRI; PMID 19559773
- KLRC1 (killer cell lectin like receptor C1): ExTRI, HTRI, NTNU curated; PMID 15699146
- KMT2E (lysine methyltransferase 2E (inactive)): IntAct; PMID 26028330
- LCN8 (lipocalin 8): HTRI; PMID 19559773
- LMO1 (LIM domain only 1): ExTRI; PMID 23302769
- LMO4 (LIM domain only 4): ExTRI; PMID 19924793
- LORICRIN (loricrin cornified envelope precursor protein): ExTRI; PMID 23163652
- LRMDA (leucine rich melanocyte differentiation associated): HTRI; PMID 19559773
- LRRC61 (leucine rich repeat containing 61): HTRI; PMID 19559773
- LYL1 (LYL1 basic helix-loop-helix family member): ExTRI; PMID 22848398
- MBNL2 (muscleblind like splicing regulator 2): ExTRI, NTNU curated; PMID 19924793
- MGMT (O-6-methylguanine-DNA methyltransferase): ExTRI; PMID 20053773
- MMP1 (matrix metallopeptidase 1): ExTRI, NTNU curated, TRRUST; PMID 21244711
- MYC (MYC proto-oncogene, bHLH transcription factor): GEREDB; PMID 18471881
- MYCN (MYCN proto-oncogene, bHLH transcription factor): ExTRI; PMID 20855530
- MYH3 (myosin heavy chain 3): HTRI; PMID 19559773
- MYRIP (myosin VIIA and Rab interacting protein): DoRothEA-A, HTRI; PMID 19559773
- NCOA3 (nuclear receptor coactivator 3): IntAct; PMID 26028330
- NETO1 (neuropilin and tolloid like 1): DoRothEA-A, HTRI; PMID 19559773
- NFKB1 (nuclear factor kappa B subunit 1): TRRUST; PMID 19686049
- NKX3-1 (NK3 homeobox 1): ExTRI, NTNU curated; PMID 20855495, 22848398
- NOTCH1 (notch receptor 1): ExTRI; PMID 24301524
- NOTCH2 (notch receptor 2): ExTRI; PMID 18499801
- NRCAM (neuronal cell adhesion molecule): DoRothEA-A, HTRI; PMID 19735555
- OPRM1 (opioid receptor mu 1): GEREDB; PMID 16434616
- PACSIN1 (protein kinase C and casein kinase substrate in neurons 1): HTRI; PMID 19559773
- PDE3A (phosphodiesterase 3A): DoRothEA-A, HTRI; PMID 19559773
- PDE7B (phosphodiesterase 7B): DoRothEA-A, HTRI; PMID 19559773
- PDGFRL (platelet derived growth factor receptor like): HTRI; PMID 19559773
- PF4 (platelet factor 4): CytReg, HTRI; PMID 19559773, 26227022
- POLR1F (RNA polymerase I subunit F): IntAct; PMID 26028330
- PPIL2 (peptidylprolyl isomerase like 2): HTRI; PMID 19735555
- PRKACA (protein kinase cAMP-activated catalytic subunit alpha): ExTRI; PMID 16109788
- PTH (parathyroid hormone): ExTRI; PMID 20484821
- RAPGEF3 (Rap guanine nucleotide exchange factor 3): HTRI; PMID 19559773
- RBMS1 (RNA binding motif single stranded interacting protein 1): DoRothEA-A, HTRI; PMID 19559773
- RELA (RELA proto-oncogene, NF-kB subunit): TRRUST; PMID 19686049
- RHOH (ras homolog family member H): DoRothEA-A, HTRI; PMID 19559773
- RING1 (ring finger protein 1): HTRI; PMID 19559773
- RTN4IP1 (reticulon 4 interacting protein 1): HTRI; PMID 19559773
- SEPTIN7 (septin 7): HTRI; PMID 19559773
- SERPINF1 (serpin family F member 1): HTRI; PMID 19559773
- SERPINH1 (serpin family H member 1): ExTRI; PMID 8276858
- SLC24A3 (solute carrier family 24 member 3): DoRothEA-A, HTRI; PMID 19559773
- SLCO4C1 (solute carrier organic anion transporter family member 4C1): ExTRI, TRRUST; PMID 23874392
- SLIT2 (slit guidance ligand 2): DoRothEA-A, HTRI; PMID 19559773
- SMARCA2 (SWI/SNF related BAF chromatin remodeling complex subunit ATPase 2): NTNU curated; PMID 18082132
- SNAPC1 (small nuclear RNA activating complex polypeptide 1): HTRI; PMID 19559773
- SP1 (Sp1 transcription factor): ExTRI; PMID 22446378
- SPART (spartin): HTRI; PMID 19559773
- SPEF2 (sperm flagellar and cilia associated 2): DoRothEA-A, HTRI; PMID 19559773
- SPI1 (Spi-1 proto-oncogene): ExTRI; PMID 12027437, 22446486
- SST (somatostatin): DoRothEA-A, HTRI; PMID 19559773
- ST8SIA6 (ST8 alpha-N-acetyl-neuraminide alpha-2,8-sialyltransferase 6): DoRothEA-A, HTRI; PMID 19559773
- STAT1 (signal transducer and activator of transcription 1): ExTRI; PMID 19124715
- SVIL (supervillin): DoRothEA-A, HTRI; PMID 19559773
- TCF7L2 (transcription factor 7 like 2): TRRUST; PMID 22951069
- TET2 (tet methylcytosine dioxygenase 2): DoRothEA-A, HTRI; PMID 19559773
- TLR5 (toll like receptor 5): DoRothEA-A, HTRI; PMID 19559773
- TMPRSS5 (transmembrane serine protease 5): HTRI; PMID 19559773
- TNF (tumor necrosis factor): ExTRI; PMID 24395784
- TOX (thymocyte selection associated high mobility group box): ExTRI; PMID 21341258
- TPTE (transmembrane phosphatase with tensin homology): HTRI; PMID 19559773
- TRDV1 (T cell receptor delta variable 1): ExTRI; PMID 9670956
- USP21 (ubiquitin specific peptidase 21): ExTRI; PMID 23395819
- UST (uronyl 2-sulfotransferase): DoRothEA-A, HTRI; PMID 19559773
- VAPB (VAMP associated protein B and C): IntAct; PMID 26028330
- VGLL4 (vestigial like family member 4): HTRI; PMID 19559773
- WASF1 (WASP family member 1): HTRI; PMID 19559773
- WTAP (WT1 associated protein): HTRI; PMID 19559773
- XKR3 (XK related 3): HTRI; PMID 19559773
- ZNF217 (zinc finger protein 217): IntAct; PMID 26028330
- ZNF507 (zinc finger protein 507): DoRothEA-A, HTRI; PMID 19559773
- ZW10 (zw10 kinetochore protein): HTRI; PMID 19559773
- ZXDC (ZXD family zinc finger C): DoRothEA-A, HTRI; PMID 19735555
